# SNCA
Organism: Homo sapiens

Complexes listed under this subunit:
- SNCA x10 [PDB; PDB:6osj, PDB:8jey, PDB:9o4b, PDB:8bqw, PDB:7v4c, PDB:9cx6, PDB:7e0f, PDB:8x7q]